MNXR155412: Cytochrome c reductase pqq dependent

Reaction: 2 Ferrocytochrome (MNXM5750) [side 1] + pyrroloquinoline quinone (MNXM601) [side 2] = 2 Ferricytochrome c (MNXM731967) [side 1] + pyrroloquinoline quinol (MNXM765) [side 2]
Not balanced or not checked. Transport between compartments.
Compounds:
- Ferrocytochrome (MNXM5750; hmdb:HMDB0012947), C33H32FeN4O4, charge 2, SMILES C=CC1=C2C=C3C(C)=C(C)C4=[N+]3[Fe]35N6C(=C4)C(C)=C(CCC(=O)O)C6=CC4=[N+]3C(=CC(=C1C)N25)C(C)=C4CCC(=O)O
- pyrroloquinoline quinone (MNXM601; chebi:58442), C14H3N2O8, charge -3, SMILES O=C([O-])C1=CC2=C(N1)C1=C(N=C(C(=O)[O-])C=C1C(=O)[O-])C(=O)C2=O
- Ferricytochrome c (MNXM731967; biggM:ficytc)
- pyrroloquinoline quinol (MNXM765; chebi:77660), C14H4N2O8, charge -4, SMILES O=C([O-])C1=CC2=C(O)C([O-])=C3N=C(C(=O)[O-])C=C(C(=O)[O-])C3=C2N1

The same reaction in each source database:
- BiGG CYO4pp (Cytochrome c reductase pqq dependent): 2 Ferrocytochrome c C42H53FeN8O6S2 [cytosol] + Pyrroloquinoline-quinone [periplasm] = 2 Ferricytochrome c C42H52FeN8O6S2 [cytosol] + Reduced pyrroloquinoline-quinone [periplasm]
